iCstrKCNa01FB23 (BioModels MODEL2304270005): Biosynthesis of vancomycin group antibiotics
Organism: Corynebacterium striatum
1 reaction and 2 genes.

reaction | equation | compartment | EC | gene rule | PMID
TDPGDH: DTDPglucose 4,6-dehydratase | DTDPglucose -> DTDP-4-dehydro-6-deoxy-D-glucose + H2O | cytosol | 4.2.1.46 | WP_086890349 or WP_086892192 | -

Genes: WP_086890349, WP_086892192